Type: protein
Organism: Homo sapiens

Curated causal relations that act on it:
hexestrol (chemical) down-regulates [this protein] by chemical inhibition.
  Evidence (Other; Homo sapiens; Selleck)

Regulated entity: AKR1C1
Identifier: Q04828
Protein name: Aldo-keto reductase family 1 member C1